Jerby2010_Liver_Metabolism (BioModels MODEL1009150002): Vitamin B6 Metabolism
Organism: an unnamed organism
8 reactions and 4 genes.

1. pyridoxal dehydrogenase (PYDXDH), EC 1.2.3.8
   H2O + O2 + Pyridoxal → 4-Pyridoxate + Hydrogen peroxide  (cytoplasm)
   Genes: 316.1

2. pyridoxal kinase (PYDXK), EC 2.7.1.35
   ATP + Pyridoxal → ADP + H+ + Pyridoxal 5'-phosphate  (cytoplasm)
   Genes: 8566.1

3. pyridoxine 5'-phosphate oxidase (PDX5PO)
   O2 + Pyridoxine 5'-phosphate ⇌ Hydrogen peroxide + Pyridoxal 5'-phosphate  (cytoplasm)
   Genes: 55163.1

4. pyridoxamine 5'-phosphate oxidase (PYAM5POr)
   H2O + O2 + Pyridoxamine 5'-phosphate ⇌ Hydrogen peroxide + Ammonium + Pyridoxal 5'-phosphate  (cytoplasm)
   Genes: 55163.1

5. Pyridoxine 5-phosphate phosphatase (PDXPP), EC 3.1.3.74
   H2O + Pyridoxine 5'-phosphate → Phosphate + Pyridoxine  (cytoplasm)
   Genes: 57026.1

6. pyridoxine kinase (PYDXNK), EC 2.7.1.35
   ATP + Pyridoxine → ADP + H+ + Pyridoxine 5'-phosphate  (cytoplasm)
   Genes: 8566.1

7. hypothetical enyme (HYPOE), EC 3.1.3.74
   H2O + Pyridoxamine 5'-phosphate → Phosphate + Pyridoxamine  (cytoplasm)
   Genes: 57026.1

8. pyridoxamine kinase (PYDAMK), EC 2.7.1.35
   ATP + Pyridoxamine → ADP + H+ + Pyridoxamine 5'-phosphate  (cytoplasm)
   Genes: 8566.1